Target: hsa-miR-16-2-3p
Organism: Homo sapiens
Identifier: MIMAT0004518

Regulation collected from pathway and interaction resources:
- E2F1 (Transcription factor E2F1) induces transcription of hsa-miR-16-2-3p [TransmiR; PMID 21454377]
- TP53 (Cellular tumor antigen p53) induces transcription of hsa-miR-16-2-3p [TransmiR; PMID 21205967]